4930474N05Rik (MGI:MGI:3586330)
Organism: Mus musculus
Type: Gene Ontology causal activity model

Annotated activities:
- 4930474N05Rik acts causally upstream of or within hematopoietic progenitor cell differentiation [PMID 24029230]
- 4930474N05Rik has no recorded molecular function [GO_REF:0000015]
Other statements:
- 4930474N05Rik has no recorded location [GO_REF:0000015]